pirinixic acid (part 7 of 8)
Homo sapiens, Comparative Toxicogenomics Database, MeSH C006253

- [pirinixic acid binds to and results in increased activity of PPARA protein] which results in decreased expression of SPSB1 mRNA (PMID 19710929)
- [pirinixic acid binds to and results in increased activity of PPARA protein] which results in decreased expression of ST6GALNAC2 mRNA (PMID 19710929)
- [pirinixic acid binds to and results in increased activity of PPARA protein] which results in decreased expression of ST8SIA3 mRNA (PMID 19710929)
- [pirinixic acid binds to and results in increased activity of PPARA protein] which results in decreased expression of STAT6 mRNA (PMID 19710929)
- [pirinixic acid binds to and results in increased activity of PPARA protein] which results in decreased expression of STEAP3 mRNA (PMID 19710929)
- [pirinixic acid binds to and results in increased activity of PPARA protein] which results in decreased expression of STIP1 mRNA (PMID 19710929)
- [pirinixic acid binds to and results in increased activity of PPARA protein] which results in decreased expression of STK25 mRNA (PMID 19710929)
- [pirinixic acid binds to and results in increased activity of PPARA protein] which results in decreased expression of STMN2 mRNA (PMID 19710929)
- [pirinixic acid binds to and results in increased activity of PPARA protein] which results in decreased expression of STMN3 mRNA (PMID 19710929)
- [pirinixic acid binds to and results in increased activity of PPARA protein] which results in decreased expression of STN1 mRNA (PMID 19710929)
- [pirinixic acid binds to and results in increased activity of PPARA protein] which results in decreased expression of STOX1 mRNA (PMID 19710929)
- [pirinixic acid binds to and results in increased activity of PPARA protein] which results in decreased expression of SULT2B1 mRNA (PMID 19710929)
- [pirinixic acid binds to and results in increased activity of PPARA protein] which results in decreased expression of SUSD3 mRNA (PMID 19710929)
- [pirinixic acid binds to and results in increased activity of PPARA protein] which results in decreased expression of SVBP mRNA (PMID 19710929)
- [pirinixic acid binds to and results in increased activity of PPARA protein] which results in decreased expression of SYBU mRNA (PMID 19710929)
- [pirinixic acid binds to and results in increased activity of PPARA protein] which results in decreased expression of SYNC mRNA (PMID 19710929)
- [pirinixic acid binds to and results in increased activity of PPARA protein] which results in decreased expression of SYNJ2 mRNA (PMID 19710929)
- [pirinixic acid binds to and results in increased activity of PPARA protein] which results in decreased expression of SYT13 mRNA (PMID 19710929)
- [pirinixic acid binds to and results in increased activity of PPARA protein] which results in decreased expression of TACC1 mRNA (PMID 19710929)
- [pirinixic acid binds to and results in increased activity of PPARA protein] which results in decreased expression of TAF13 mRNA (PMID 19710929)
- [pirinixic acid binds to and results in increased activity of PPARA protein] which results in decreased expression of TBC1D22B mRNA (PMID 19710929)
- [pirinixic acid binds to and results in increased activity of PPARA protein] which results in decreased expression of TBCB mRNA (PMID 19710929)
- [pirinixic acid binds to and results in increased activity of PPARA protein] which results in decreased expression of TBPL1 mRNA (PMID 19710929)
- [pirinixic acid binds to and results in increased activity of PPARA protein] which results in decreased expression of TBX6 mRNA (PMID 19710929)
- [pirinixic acid binds to and results in increased activity of PPARA protein] which results in decreased expression of TCAP mRNA (PMID 19710929)
- [pirinixic acid binds to and results in increased activity of PPARA protein] which results in decreased expression of TCEA3 mRNA (PMID 19710929)
- [pirinixic acid binds to and results in increased activity of PPARA protein] which results in decreased expression of TECPR1 mRNA (PMID 19710929)
- [pirinixic acid binds to and results in increased activity of PPARA protein] which results in decreased expression of TECTA mRNA (PMID 19710929)
- [pirinixic acid binds to and results in increased activity of PPARA protein] which results in decreased expression of TEF mRNA (PMID 19710929)
- [pirinixic acid binds to and results in increased activity of PPARA protein] which results in decreased expression of TENM2 mRNA (PMID 19710929)
- [pirinixic acid binds to and results in increased activity of PPARA protein] which results in decreased expression of TESC mRNA (PMID 19710929)
- [pirinixic acid binds to and results in increased activity of PPARA protein] which results in decreased expression of TEX10 mRNA (PMID 19710929)
- [pirinixic acid binds to and results in increased activity of PPARA protein] which results in decreased expression of TEX14 mRNA (PMID 19710929)
- [pirinixic acid binds to and results in increased activity of PPARA protein] which results in decreased expression of TFAP2E mRNA (PMID 19710929)
- [pirinixic acid binds to and results in increased activity of PPARA protein] which results in decreased expression of TFPT mRNA (PMID 19710929)
- [pirinixic acid binds to and results in increased activity of PPARA protein] which results in decreased expression of TGFB2 mRNA (PMID 19710929)
- [pirinixic acid binds to and results in increased activity of PPARA protein] which results in decreased expression of TH mRNA (PMID 19710929)
- [pirinixic acid binds to and results in increased activity of PPARA protein] which results in decreased expression of TIAM2 mRNA (PMID 19710929)
- [pirinixic acid binds to and results in increased activity of PPARA protein] which results in decreased expression of TJP2 mRNA (PMID 19710929)
- [pirinixic acid binds to and results in increased activity of PPARA protein] which results in decreased expression of TLK2 mRNA (PMID 19710929)
- [pirinixic acid binds to and results in increased activity of PPARA protein] which results in decreased expression of TM4SF1 mRNA (PMID 19710929)
- [pirinixic acid binds to and results in increased activity of PPARA protein] which results in decreased expression of TM4SF5 mRNA (PMID 19710929)
- [pirinixic acid binds to and results in increased activity of PPARA protein] which results in decreased expression of TM6SF2 mRNA (PMID 19710929)
- [pirinixic acid binds to and results in increased activity of PPARA protein] which results in decreased expression of TMC2 mRNA (PMID 19710929)
- [pirinixic acid binds to and results in increased activity of PPARA protein] which results in decreased expression of TMEM115 mRNA (PMID 19710929)
- [pirinixic acid binds to and results in increased activity of PPARA protein] which results in decreased expression of TMEM11 mRNA (PMID 19710929)
- [pirinixic acid binds to and results in increased activity of PPARA protein] which results in decreased expression of TMEM120A mRNA (PMID 19710929)
- [pirinixic acid binds to and results in increased activity of PPARA protein] which results in decreased expression of TMEM132C mRNA (PMID 19710929)
- [pirinixic acid binds to and results in increased activity of PPARA protein] which results in decreased expression of TMEM134 mRNA (PMID 19710929)
- [pirinixic acid binds to and results in increased activity of PPARA protein] which results in decreased expression of TMEM141 mRNA (PMID 19710929)
- [pirinixic acid binds to and results in increased activity of PPARA protein] which results in decreased expression of TMEM143 mRNA (PMID 19710929)
- [pirinixic acid binds to and results in increased activity of PPARA protein] which results in decreased expression of TMEM158 mRNA (PMID 19710929)
- [pirinixic acid binds to and results in increased activity of PPARA protein] which results in decreased expression of TMEM204 mRNA (PMID 19710929)
- [pirinixic acid binds to and results in increased activity of PPARA protein] which results in decreased expression of TMEM216 mRNA (PMID 19710929)
- [pirinixic acid binds to and results in increased activity of PPARA protein] which results in decreased expression of TMEM41A mRNA (PMID 19710929)
- [pirinixic acid binds to and results in increased activity of PPARA protein] which results in decreased expression of TMEM98 mRNA (PMID 19710929)
- [pirinixic acid binds to and results in increased activity of PPARA protein] which results in decreased expression of TMEM9B mRNA (PMID 19710929)
- [pirinixic acid binds to and results in increased activity of PPARA protein] which results in decreased expression of TMPRSS11D mRNA (PMID 19710929)
- [pirinixic acid binds to and results in increased activity of PPARA protein] which results in decreased expression of TMT1B mRNA (PMID 19710929)
- [pirinixic acid binds to and results in increased activity of PPARA protein] which results in decreased expression of TNFRSF14 mRNA (PMID 19710929)
- [pirinixic acid binds to and results in increased activity of PPARA protein] which results in decreased expression of TNFSF11 mRNA (PMID 19710929)
- [pirinixic acid binds to and results in increased activity of PPARA protein] which results in decreased expression of TNFSF13B mRNA (PMID 19710929)
- [pirinixic acid binds to and results in increased activity of PPARA protein] which results in decreased expression of TNNI1 mRNA (PMID 19710929)
- [pirinixic acid binds to and results in increased activity of PPARA protein] which results in decreased expression of TP53I13 mRNA (PMID 19710929)
- [pirinixic acid binds to and results in increased activity of PPARA protein] which results in decreased expression of TPM4 mRNA (PMID 19710929)
- [pirinixic acid binds to and results in increased activity of PPARA protein] which results in decreased expression of TPMT mRNA (PMID 19710929)
- [pirinixic acid binds to and results in increased activity of PPARA protein] which results in decreased expression of TPP1 mRNA (PMID 19710929)
- [pirinixic acid binds to and results in increased activity of PPARA protein] which results in decreased expression of TPPP3 mRNA (PMID 19710929)
- [pirinixic acid binds to and results in increased activity of PPARA protein] which results in decreased expression of TPRN mRNA (PMID 19710929)
- [pirinixic acid binds to and results in increased activity of PPARA protein] which results in decreased expression of TRAF6 mRNA (PMID 19710929)
- [pirinixic acid binds to and results in increased activity of PPARA protein] which results in decreased expression of TRIM45 mRNA (PMID 19710929)
- [pirinixic acid binds to and results in increased activity of PPARA protein] which results in decreased expression of TRIM47 mRNA (PMID 19710929)
- [pirinixic acid binds to and results in increased activity of PPARA protein] which results in decreased expression of TRIM6 mRNA (PMID 19710929)
- [pirinixic acid binds to and results in increased activity of PPARA protein] which results in decreased expression of TRIP10 mRNA (PMID 19710929)
- [pirinixic acid binds to and results in increased activity of PPARA protein] which results in decreased expression of TRIP13 mRNA (PMID 19710929)
- [pirinixic acid binds to and results in increased activity of PPARA protein] which results in decreased expression of TRMT1 mRNA (PMID 19710929)
- [pirinixic acid binds to and results in increased activity of PPARA protein] which results in decreased expression of TRPM8 mRNA (PMID 19710929)
- [pirinixic acid binds to and results in increased activity of PPARA protein] which results in decreased expression of TSPAN1 mRNA (PMID 19710929)
- [pirinixic acid binds to and results in increased activity of PPARA protein] which results in decreased expression of TSPAN4 mRNA (PMID 19710929)
- [pirinixic acid binds to and results in increased activity of PPARA protein] which results in decreased expression of TSPAN9 mRNA (PMID 19710929)
- [pirinixic acid binds to and results in increased activity of PPARA protein] which results in decreased expression of TSPO2 mRNA (PMID 19710929)
- [pirinixic acid binds to and results in increased activity of PPARA protein] which results in decreased expression of TTC23 mRNA (PMID 19710929)
- [pirinixic acid binds to and results in increased activity of PPARA protein] which results in decreased expression of TTC32 mRNA (PMID 19710929)
- [pirinixic acid binds to and results in increased activity of PPARA protein] which results in decreased expression of TTC39A mRNA (PMID 19710929)
- [pirinixic acid binds to and results in increased activity of PPARA protein] which results in decreased expression of TTF2 mRNA (PMID 19710929)
- [pirinixic acid binds to and results in increased activity of PPARA protein] which results in decreased expression of TTPAL mRNA (PMID 19710929)
- [pirinixic acid binds to and results in increased activity of PPARA protein] which results in decreased expression of TUBA4A mRNA (PMID 19710929)
- [pirinixic acid binds to and results in increased activity of PPARA protein] which results in decreased expression of TUBB2A mRNA (PMID 19710929)
- [pirinixic acid binds to and results in increased activity of PPARA protein] which results in decreased expression of TUBB3 mRNA (PMID 19710929)
- [pirinixic acid binds to and results in increased activity of PPARA protein] which results in decreased expression of TUBB6 mRNA (PMID 19710929)
- [pirinixic acid binds to and results in increased activity of PPARA protein] which results in decreased expression of TUBB mRNA (PMID 19710929)
- [pirinixic acid binds to and results in increased activity of PPARA protein] which results in decreased expression of UBE2I mRNA (PMID 19710929)
- [pirinixic acid binds to and results in increased activity of PPARA protein] which results in decreased expression of UBE2Q2 mRNA (PMID 19710929)
- [pirinixic acid binds to and results in increased activity of PPARA protein] which results in decreased expression of UBL7 mRNA (PMID 19710929)
- [pirinixic acid binds to and results in increased activity of PPARA protein] which results in decreased expression of UBR7 mRNA (PMID 19710929)
- [pirinixic acid binds to and results in increased activity of PPARA protein] which results in decreased expression of UBTD1 mRNA (PMID 19710929)
- [pirinixic acid binds to and results in increased activity of PPARA protein] which results in decreased expression of UBXN2B mRNA (PMID 19710929)
- [pirinixic acid binds to and results in increased activity of PPARA protein] which results in decreased expression of UCN3 mRNA (PMID 19710929)
- [pirinixic acid binds to and results in increased activity of PPARA protein] which results in decreased expression of UCP1 mRNA (PMID 19710929)
- [pirinixic acid binds to and results in increased activity of PPARA protein] which results in decreased expression of UNC5CL mRNA (PMID 19710929)
- [pirinixic acid binds to and results in increased activity of PPARA protein] which results in decreased expression of UNC93B1 mRNA (PMID 19710929)
- [pirinixic acid binds to and results in increased activity of PPARA protein] which results in decreased expression of UPF3B mRNA (PMID 19710929)
- [pirinixic acid binds to and results in increased activity of PPARA protein] which results in decreased expression of UPK1A mRNA (PMID 19710929)
- [pirinixic acid binds to and results in increased activity of PPARA protein] which results in decreased expression of USP29 mRNA (PMID 19710929)
- [pirinixic acid binds to and results in increased activity of PPARA protein] which results in decreased expression of USP49 mRNA (PMID 19710929)
- [pirinixic acid binds to and results in increased activity of PPARA protein] which results in decreased expression of VAMP2 mRNA (PMID 19710929)
- [pirinixic acid binds to and results in increased activity of PPARA protein] which results in decreased expression of VARS1 mRNA (PMID 19710929)
- [pirinixic acid binds to and results in increased activity of PPARA protein] which results in decreased expression of VAX2 mRNA (PMID 19710929)
- [pirinixic acid binds to and results in increased activity of PPARA protein] which results in decreased expression of VCAN mRNA (PMID 19710929)
- [pirinixic acid binds to and results in increased activity of PPARA protein] which results in decreased expression of VCL mRNA (PMID 19710929)
- [pirinixic acid binds to and results in increased activity of PPARA protein] which results in decreased expression of VIPR1 mRNA (PMID 19710929)
- [pirinixic acid binds to and results in increased activity of PPARA protein] which results in decreased expression of VPS72 mRNA (PMID 19710929)
- [pirinixic acid binds to and results in increased activity of PPARA protein] which results in decreased expression of VWA3A mRNA (PMID 19710929)
- [pirinixic acid binds to and results in increased activity of PPARA protein] which results in decreased expression of WDR1 mRNA (PMID 19710929)
- [pirinixic acid binds to and results in increased activity of PPARA protein] which results in decreased expression of WDR47 mRNA (PMID 19710929)
- [pirinixic acid binds to and results in increased activity of PPARA protein] which results in decreased expression of WEE1 mRNA (PMID 19710929)
- [pirinixic acid binds to and results in increased activity of PPARA protein] which results in decreased expression of WLS mRNA (PMID 19710929)
- [pirinixic acid binds to and results in increased activity of PPARA protein] which results in decreased expression of WWTR1 mRNA (PMID 19710929)
- [pirinixic acid binds to and results in increased activity of PPARA protein] which results in decreased expression of ZBBX mRNA (PMID 19710929)
- [pirinixic acid binds to and results in increased activity of PPARA protein] which results in decreased expression of ZBTB17 mRNA (PMID 19710929)
- [pirinixic acid binds to and results in increased activity of PPARA protein] which results in decreased expression of ZC2HC1A mRNA (PMID 19710929)
- [pirinixic acid binds to and results in increased activity of PPARA protein] which results in decreased expression of ZDHHC12 mRNA (PMID 19710929)
- [pirinixic acid binds to and results in increased activity of PPARA protein] which results in decreased expression of ZFAND2B mRNA (PMID 19710929)
- [pirinixic acid binds to and results in increased activity of PPARA protein] which results in decreased expression of ZFAT mRNA (PMID 19710929)
- [pirinixic acid binds to and results in increased activity of PPARA protein] which results in decreased expression of ZFP36L2 mRNA (PMID 19710929)
- [pirinixic acid binds to and results in increased activity of PPARA protein] which results in decreased expression of ZFPM1 mRNA (PMID 19710929)
- [pirinixic acid binds to and results in increased activity of PPARA protein] which results in decreased expression of ZFR mRNA (PMID 19710929)
- [pirinixic acid binds to and results in increased activity of PPARA protein] which results in decreased expression of ZFYVE1 mRNA (PMID 19710929)
- [pirinixic acid binds to and results in increased activity of PPARA protein] which results in decreased expression of ZGPAT mRNA (PMID 19710929)
- [pirinixic acid binds to and results in increased activity of PPARA protein] which results in decreased expression of ZMYM5 mRNA (PMID 19710929)
- [pirinixic acid binds to and results in increased activity of PPARA protein] which results in decreased expression of ZMYND12 mRNA (PMID 19710929)
- [pirinixic acid binds to and results in increased activity of PPARA protein] which results in decreased expression of ZNF185 mRNA (PMID 19710929)
- [pirinixic acid binds to and results in increased activity of PPARA protein] which results in decreased expression of ZNF239 mRNA (PMID 19710929)
- [pirinixic acid binds to and results in increased activity of PPARA protein] which results in decreased expression of ZNF287 mRNA (PMID 19710929)
- [pirinixic acid binds to and results in increased activity of PPARA protein] which results in decreased expression of ZNF347 mRNA (PMID 19710929)
- [pirinixic acid binds to and results in increased activity of PPARA protein] which results in decreased expression of ZNF428 mRNA (PMID 19710929)
- [pirinixic acid binds to and results in increased activity of PPARA protein] which results in decreased expression of ZNF438 mRNA (PMID 19710929)
- [pirinixic acid binds to and results in increased activity of PPARA protein] which results in decreased expression of ZNF467 mRNA (PMID 19710929)
- [pirinixic acid binds to and results in increased activity of PPARA protein] which results in decreased expression of ZNF608 mRNA (PMID 19710929)
- [pirinixic acid binds to and results in increased activity of PPARA protein] which results in decreased expression of ZNF615 mRNA (PMID 19710929)
- [pirinixic acid binds to and results in increased activity of PPARA protein] which results in decreased expression of ZNF622 mRNA (PMID 19710929)
- [pirinixic acid binds to and results in increased activity of PPARA protein] which results in decreased expression of ZNF7 mRNA (PMID 19710929)
- [pirinixic acid binds to and results in increased activity of PPARA protein] which results in decreased expression of ZNF846 mRNA (PMID 19710929)
- [pirinixic acid binds to and results in increased activity of PPARA protein] which results in increased expression of PPARA mRNA (PMID 19710929, 19710929)
- [pirinixic acid binds to and results in increased activity of PPARA protein] which results in increased expression of PPARD mRNA (PMID 19710929)
- [pirinixic acid binds to and results in increased activity of PPARA protein] which results in increased expression of PPAT mRNA (PMID 19710929)
- [pirinixic acid binds to and results in increased activity of PPARA protein] which results in increased expression of PPRC1 mRNA (PMID 19710929)
- [pirinixic acid binds to and results in increased activity of PPARA protein] which results in increased expression of PPTC7 mRNA (PMID 19710929)
- [pirinixic acid binds to and results in increased activity of PPARA protein] which results in increased expression of PRCC mRNA (PMID 19710929)
- [pirinixic acid binds to and results in increased activity of PPARA protein] which results in increased expression of PREB mRNA (PMID 19710929)
- [pirinixic acid binds to and results in increased activity of PPARA protein] which results in increased expression of PRELID3B mRNA (PMID 19710929)
- [pirinixic acid binds to and results in increased activity of PPARA protein] which results in increased expression of PRODH2 mRNA (PMID 19710929)
- [pirinixic acid binds to and results in increased activity of PPARA protein] which results in increased expression of PROX1 mRNA (PMID 19710929)
- [pirinixic acid binds to and results in increased activity of PPARA protein] which results in increased expression of PRR3 mRNA (PMID 19710929)
- [pirinixic acid binds to and results in increased activity of PPARA protein] which results in increased expression of PRSS35 mRNA (PMID 19710929)
- [pirinixic acid binds to and results in increased activity of PPARA protein] which results in increased expression of PRSS55 mRNA (PMID 19710929)
- [pirinixic acid binds to and results in increased activity of PPARA protein] which results in increased expression of PSAT1 mRNA (PMID 19710929)
- [pirinixic acid binds to and results in increased activity of PPARA protein] which results in increased expression of PTCD1 mRNA (PMID 19710929)
- [pirinixic acid binds to and results in increased activity of PPARA protein] which results in increased expression of PTER mRNA (PMID 19710929)
- [pirinixic acid binds to and results in increased activity of PPARA protein] which results in increased expression of PTGR1 mRNA (PMID 19710929)
- [pirinixic acid binds to and results in increased activity of PPARA protein] which results in increased expression of PTPN4 mRNA (PMID 19710929)
- [pirinixic acid binds to and results in increased activity of PPARA protein] which results in increased expression of PXMP4 mRNA (PMID 19710929)
- [pirinixic acid binds to and results in increased activity of PPARA protein] which results in increased expression of PXYLP1 mRNA (PMID 19710929)
- [pirinixic acid binds to and results in increased activity of PPARA protein] which results in increased expression of RAB11FIP2 mRNA (PMID 19710929)
- [pirinixic acid binds to and results in increased activity of PPARA protein] which results in increased expression of RAD23B mRNA (PMID 19710929)
- [pirinixic acid binds to and results in increased activity of PPARA protein] which results in increased expression of RAP1GAP2 mRNA (PMID 19710929)
- [pirinixic acid binds to and results in increased activity of PPARA protein] which results in increased expression of RARRES1 mRNA (PMID 19710929)
- [pirinixic acid binds to and results in increased activity of PPARA protein] which results in increased expression of RASGRP3 mRNA (PMID 19710929)
- [pirinixic acid binds to and results in increased activity of PPARA protein] which results in increased expression of RDH10 mRNA (PMID 19710929)
- [pirinixic acid binds to and results in increased activity of PPARA protein] which results in increased expression of REEP2 mRNA (PMID 19710929)
- [pirinixic acid binds to and results in increased activity of PPARA protein] which results in increased expression of REEP6 mRNA (PMID 19710929)
- [pirinixic acid binds to and results in increased activity of PPARA protein] which results in increased expression of REPS1 mRNA (PMID 19710929)
- [pirinixic acid binds to and results in increased activity of PPARA protein] which results in increased expression of RERE mRNA (PMID 19710929)
- [pirinixic acid binds to and results in increased activity of PPARA protein] which results in increased expression of RGL3 mRNA (PMID 19710929)
- [pirinixic acid binds to and results in increased activity of PPARA protein] which results in increased expression of RHOF mRNA (PMID 19710929)
- [pirinixic acid binds to and results in increased activity of PPARA protein] which results in increased expression of RHPN2 mRNA (PMID 19710929)
- [pirinixic acid binds to and results in increased activity of PPARA protein] which results in increased expression of RND3 mRNA (PMID 19710929)
- [pirinixic acid binds to and results in increased activity of PPARA protein] which results in increased expression of RNF17 mRNA (PMID 19710929)
- [pirinixic acid binds to and results in increased activity of PPARA protein] which results in increased expression of RNF19A mRNA (PMID 19710929)
- [pirinixic acid binds to and results in increased activity of PPARA protein] which results in increased expression of RPAIN mRNA (PMID 19710929)
